3,4-xylidine
Homo sapiens, Comparative Toxicogenomics Database, MeSH C018691

Interactions in context:
- [MPO protein co-treated with Hydrogen Peroxide co-treated with 5,5-dimethyl-1-pyrroline-1-oxide] results in increased metabolism of 3,4-xylidine (PMID 20199096)
- [[MPO protein co-treated with Hydrogen Peroxide co-treated with 5,5-dimethyl-1-pyrroline-1-oxide] results in increased metabolism of 3,4-xylidine] which results in increased expression of MPO protein modified form (PMID 20199096)
- NAT1 protein results in increased metabolism of 3,4-xylidine (PMID 33136180)
